A KEGG ortholog group

[Reactions catalysed]
  Geranyl diphosphate + H2O <=> (-)-Linalool + Diphosphate (R07632)

[Pathways]
  Monoterpenoid biosynthesis (map00902)
  Biosynthesis of secondary metabolites (map01110)

[Functional classification]
  Enzymes > 4. Lyases > 4.2  Carbon-oxygen lyases > 4.2.3  Acting on phosphates > 4.2.3.26  R-linalool synthase

The ortholog described above: (3R)-linalool synthase
KEGG ortholog K15087
EC: 4.2.3.26

[Cross-references]
  GO: 0034008

[References]
  Crowell AL et al. Molecular cloning and characterization of a new linalool synthase. Arch Biochem Biophys 405:112-21 (2002) doi:10.1016/S0003-9861(02)00348-X
